Automatic matches of the figure's words to Homo sapiens gene names (unchecked): AA2, EEF2K, EEF2, TRO

Caption: The AMPK Signaling Pathway. Schematic model depicts the main upstream regulators and downstream effectors of AMPK. Potential link to AD is indicated. Arrows denote activation and blunted lines indicate inhibition. Refer to the main text for details.
Paper: Therapeutic Potential of AMP-Activated Protein Kinase in Alzheimer’s Disease. Xin Wang, et al. J Alzheimers Dis. 2019;68(1):33-38. PMC6446925, Fig. 1
Pathway figure: AMPK Signaling Pathway
